ZBTB33 (zinc finger and BTB domain containing 33)
Signalling relations curated in SPIKE. Organism: Homo sapiens.

Upstream: ATM regulates (effect not stated) ZBTB33 by phosphorylation [Matsuoka 2007, PMID 17525332]
Interacts with: NCOR1 (IP) [PMID 16713569]